MNXR171864: reaction in the MetaNetX namespace

Reaction: AH2 + choline sulfate = A + (S)-3-(indol-3-ylmethyl)-6,7,8,8a-tetrahydropyrrolo[1,2-a]pyrazin-1-one
Not balanced or not checked.

The same reaction in each source database:
- Rhea 62740: (S)-3-(indol-3-ylmethyl)-6,7,8,8a-tetrahydropyrrolo[1,2-a]pyrazin-1-one + A + H(+) = 1-hydroxy-3-(indol-3-ylmethyl)-6H,7H,8H-5lambda(5)-pyrrolo[1,2-a]pyrazine + AH2
